One subsystem of iRhto1108C (BioModels MODEL2408140001), a genome-scale metabolic model of an unnamed organism: 10 reactions and 5 genes.
The model assigns no subsystems; reactions are grouped by the KEGG pathway of their KEGG reaction, so a group may be only a fragment of its pathway.

reaction | equation | compartment | EC | gene rule | PMID
HMP-P synthase | THI5 protein with active HIS66 residue + Fe3+ + pyridoxal 5'-phosphate => 4-amino-2-methyl-5-phosphomethylpyrimidine + THI5 protein + iron | cytoplasm | - | THI5 | -
phosphomethylpyrimidine kinase | 4-amino-2-methyl-5-phosphomethylpyrimidine + ATP => 4-amino-2-methyl-5-diphosphomethylpyrimidine + ADP | cytoplasm | 2.7.4.7 | THI20 | -
thiamine-phosphate diphosphorylase | 4-amino-2-methyl-5-diphosphomethylpyrimidine + 4-methyl-5-(2-phosphonooxyethyl)thiazole + H+ => diphosphate + TMP | cytoplasm | 2.5.1.3 | THI6 | -
thiamin phosphatase | H2O + TMP => phosphate + thiamine | cytoplasm | 3.1.3.1 | DIA3 | -
thiamine diphosphokinase | ATP + thiamine => AMP + H+ + TDP | cytoplasm | 2.7.6.2 | THI80 | -
thiamine-diphosphate kinase | ATP + TDP => ADP + TTP | cytoplasm | 2.7.6.2 | THI80 | -
thiaminase | H2O + thiamine => 4-amino-5-hydroxymethyl-2-methylpyrimidine + 5-(2-hydroxyethyl)-4-methylthiazole + H+ | cytoplasm | 3.5.99.2 | THI20 | -
hydroxymethylpyrimidine kinase (ATP) | 4-amino-5-hydroxymethyl-2-methylpyrimidine + ATP => 4-amino-2-methyl-5-phosphomethylpyrimidine + ADP + H+ | cytoplasm | 2.7.1.49 | THI20 | -
hydroxyethylthiazole kinase | 5-(2-hydroxyethyl)-4-methylthiazole + ATP => 4-methyl-5-(2-phosphonooxyethyl)thiazole + ADP + H+ | cytoplasm | 2.5.1.3 | THI6 | -
thiamine-phosphate kinase | ATP + TMP => ADP + TDP | cytoplasm | 2.7.4.16 | - | -

Genes: THI6, THI20, THI80, DIA3, THI5

Subsystem: Thiamine metabolism